RPGRIP1 (retinitis pigmentosa GTPase regulator interacting protein 1)
Signalling relations curated in SPIKE. Organism: Homo sapiens.

- Interacts with: RPGR (IP) [PMID 16189514]; TFE3 (Y2H) [PMID 17145710]